1,6,8-trimethylallantoate (cpd35691) in ModelSEED biochemistry

formula C7H13N4O4, charge -1, mass 217.204; SMILES CNC(=O)NC(C(=O)[O-])N(C)C(=O)NC; InChIKey GIXBMJJQTAYJBR-UHFFFAOYSA-M

MetaCyc CPD-18730

Formed in:
- H2O + S-(+)-3,6,8-trimethylallantoin <=> H+ + 1,6,8-trimethylallantoate (rxn41548)
Consumed in:
- H2O + 1,6,8-trimethylallantoate => Glyoxalate + Methylurea + 1,3-Dimethylurea (rxn45412)